Other reactions (part 27 of 36)

ModelSEED model template for human. Each reaction is followed by the functional roles that bring it into a model.

Alkyl-Hydro-Peroxides + Red-Thioredoxin <=> H2O + Alcohols + Ox-Thioredoxin (rxn26351; gapfilling)
ATP + ACP + Fatty-Acids <=> PPi + AMP + Saturated-Fatty-Acyl-ACPs (rxn26355; gapfilling)
Saturated-2-Lysophosphatidates + Saturated-Fatty-Acyl-ACPs <=> ACP + 2-3-4-Saturated-L-Phosphatidates (rxn26357; gapfilling)
CTP + H+ + 2-3-4-Saturated-L-Phosphatidates <=> PPi + CDP-2-3-4-Saturated-Diacylglycerols (rxn26359; gapfilling)
CTP + H+ + Molybdoenzyme molybdenum cofactor <=> PPi + Mast cell degranulating peptide (rxn26361; gapfilling)
ProtoporphyrinogenIX + 3 Menaquinones <=> Protoporphyrin + 3 Menaquinols (rxn26364; gapfilling)
DMAPP + tRNA-Holder <=> PPi + tRNA-Containing-6Isopentenyladenosine (rxn26375; gapfilling)
d-biotin d-sulfoxide + Red-Thioredoxin <=> H2O + BIOT + Ox-Thioredoxin (rxn26376; gapfilling)
HCN + Sulfurated-Sulfur-Acceptors <=> 2 H+ + Thiocyanate + Unsulfurated-Sulfur-Acceptors (rxn26377; gapfilling)
S-Adenosyl-L-methionine + General-Protein-Substrates <=> S-Adenosyl-homocysteine + Protein-methylthio-L-aspartates (rxn26378; gapfilling)
3 H2O + dihydromonapterin-triphosphate => 3 Phosphate + 2 H+ + 7,8-dihydromonapterin (rxn26380; gapfilling)
H+ + Nitrate + Ubiquinols <=> H2O + Nitrite + Ubiquinones (rxn26381; gapfilling)
H2O + Acceptor + Aldoses <=> Aldonic-Acids + Donor-H2 (rxn26390; gapfilling)
2 H+ + Gluconolactone + 2 e- <=> beta-D-Glucose (rxn26392; gapfilling)
CO2 + Acetate + 2 H+ + 2 e- <=> H2O + Pyruvate (rxn26393; gapfilling)
4 H+ + Nitrite + 3 NADH-P-OR-NOP <=> 2 H2O + NH3 + 3 NAD-P-OR-NOP (rxn26394; gapfilling)
H2S2O3 + Red-Thioredoxin => H+ + Sulfite + H2S + Ox-Thioredoxin (rxn26395; gapfilling)
ATP + Carbamoylphosphate + EG10487-MONOMER <=> Phosphate + PPi + AMP + MONOMER0-4166 (rxn26397; gapfilling)
(Z)-3-Peroxyaminoacrylate + Donor-H2 <=> H2O + H+ + Aminoacrylate + Acceptor (rxn26398; gapfilling)
CPD0-2351 <=> CPD0-2352 + Nucleoside-Monophosphates (rxn26401; gapfilling)
CPD0-2354 <=> ssRNAs + tRNAs (rxn26402; gapfilling)
Phosphate + CPD0-2352 <=> CPD0-2354 + Ribonucleoside-Diphosphates (rxn26404; gapfilling)
Phosphate + CPD0-2353 <=> Ribonucleoside-Diphosphates + tRNAs (rxn26405; gapfilling)
CPD0-2352 <=> CPD0-2354 + Ribonucleoside-Monophosphates (rxn26406; gapfilling)
CPD0-2353 <=> Nucleoside-Monophosphates + tRNAs (rxn26407; gapfilling)
2 H+ + Orotate + 2 e- <=> S-Dihydroorotate (rxn26411; gapfilling)
S-Dihydroorotate + Ubiquinones <=> Orotate + Ubiquinols (rxn26412; gapfilling)
S-Dihydroorotate + Menaquinones <=> Orotate + Menaquinols (rxn26430; gapfilling)
NADP + H+ + 2 Fe+2 + 2 Siderophore <=> NADPH + 2 Fe-siderophores (rxn26432; gapfilling)
ATP + 5-Phosphopolynucleotides <=> PPi + 5-Prime-Adenylylated-Polynucleotide (rxn26433; gapfilling)
GTP + 5Prime-OH-Terminated-RNAs + Cyclic-Phosphate-Terminated-RNAs <=> PPi + GMP + Ligated-RNAs (rxn26437; gapfilling)
NH3 + 2 H+ + 2 e- + 2-Oxo-carboxylates <=> H2O + D-Amino-Acids (rxn26442; gapfilling)
NH3 + Pyruvate + 2 H+ + 2 e- <=> H2O + D-Alanine (rxn26443; gapfilling)
H+ + 1-Palmitoylglycerol 3-phosphate + Palmitoyl-ACP <=> ACP + dipalmitoyl phosphatidate (rxn26444; gapfilling)
NADH + Quinones <=> NAD + Semiquinones (rxn26449; gapfilling)
H2O + L-1-PHOSPHATIDYL-ETHANOLAMINE <=> 2-LYSOPHOSPHATIDYLETHANOLAMINES + Fatty-Acids (rxn26450; gapfilling)
ATP + L-Glutamate + alpha-N-Peptidyl-LGlutamate <=> ADP + Phosphate + H+ + CPD0-2471 (rxn26453; gapfilling)
ADP + (6S)-6-beta-Hydroxy-1,4,5,6-tetrahydronicotinamide-adenine dinucleotide => NADH + Phosphate + AMP + H+ (rxn26454; gapfilling)
2 H2O + (2,3-dihydroxybenzoylserine)3 <=> 2 H+ + 3 2,3-Dihydroxy-N-benzoyl-L-serine (rxn26462; gapfilling)
Acetyl-CoA + L-Methionine => CoA + H+ + N-Acetylmethionine (rxn26464; gapfilling)
H2O + L-1-PHOSPHATIDYL-ETHANOLAMINE <=> 2-ACYL-GPE + Fatty-Acids (rxn26466; gapfilling)
CTP + 2 H+ + Reduced-flavodoxins => H2O + dCTP + Oxidized-flavodoxins (rxn26471; gapfilling)
UTP + 2 H+ + Reduced-flavodoxins => H2O + dUTP + Oxidized-flavodoxins (rxn26472; gapfilling)
ATP + 2 H+ + Reduced-flavodoxins => H2O + dATP + Oxidized-flavodoxins (rxn26473; gapfilling)
GTP + 2 H+ + Reduced-flavodoxins => H2O + dGTP + Oxidized-flavodoxins (rxn26474; gapfilling)
H+ + 2-C-methyl-D-erythritol2-4-cyclodiphosphate + 2 Reduced-ferredoxins => H2O + 1-Hydroxy-2-methyl-2-butenyl 4-diphosphate + 2 Oxidized-ferredoxins (rxn26477; gapfilling)
H2O + DMAPP + NAD-P-OR-NOP <=> H+ + 1-Hydroxy-2-methyl-2-butenyl 4-diphosphate + NADH-P-OR-NOP (rxn26478; gapfilling)
Octanoyl-ACP + Lipoyl-Protein <=> ACP + Octanoylated-domains (rxn26482; gapfilling)
2 S-Adenosyl-L-methionine + 2 H2S + Octanoylated-domains <=> 2 L-Methionine + 2 H+ + 2 5'-Deoxyadenosine + Lipoyl-Protein-N6-lipoyllysine (rxn26483; gapfilling)
H2O + L-Ala-gamma-D-Glu-Dap <=> meso-2,6-Diaminopimelate + L-alanine-D-glutamate (rxn26484; gapfilling)
O2 + 2-Oxoglutarate + N1-methyladenine => CO2 + Succinate + Formaldehyde + H+ + Adenine (rxn26485; gapfilling)
O2 + 2-Oxoglutarate + N3-methylcytosine => CO2 + Succinate + Formaldehyde + Cytosine (rxn26486; gapfilling)
O2 + 2-Oxoglutarate + 1-ethyladenine => CO2 + Succinate + H+ + Acetaldehyde + Adenine (rxn26487; gapfilling)
8 H+ + 8 Malonyl-CoA + Polyketide-ACP-Proteins <=> 8 CoA + 8 CO2 + Hepta-oxo-hexadecanoyl-ACPs (rxn26489; gapfilling)
indole-S-cysteine-adduct => L-Cysteine + Indole-3-carbaldehyde (rxn26500; gapfilling)
indole-S-cysteine-adduct => H2O + H+ + indole carboxyl tetrahydro-thiazole (rxn26501; gapfilling)
indole carboxyl tetrahydro-thiazole => 2 H+ + 2-(indole-3-yl)-4,5-dihydro-1,3-thiazole-4-carboxylic acid (rxn26504; gapfilling)
NADP + 2-(indole-3-yl)-4,5-dihydro-1,3-thiazole-4-carboxylic acid <=> NADPH + H+ + indole carboxyl thiazole (rxn26508; gapfilling)
H+ + indole carboxyl thiazole => CO2 + 3-thiazol-2'-yl-indole (rxn26514; gapfilling)
O2 + 2 H+ + Choline + 2 Reduced-ferredoxins => H2O + Betaine aldehyde hydrate + 2 Oxidized-ferredoxins (rxn26519; gapfilling)
IdB 1027 + UDP-GLUCOSE <=> UDP + Cyanidin 3-O-glucoside (rxn26529; gapfilling)
Malonyl-acyl-carrierprotein- + a cis-delta17-C36:1-[acp] <=> CO2 + Holo-ACP-Synthases + a cis-delta19-3-oxo-C38:1-[acp] (rxn26532; gapfilling)
a cis,cis-delta19,31-3-hydroxyC50:2-[acp] <=> H2O + a trans-delta2-cis,cis-delta19,31-C50:3-[acp] (rxn26533; gapfilling)
Malonyl-acyl-carrierprotein- + a cis,cis-delta11,29-C48:2-[acp] <=> CO2 + Holo-ACP-Synthases + a cis,cis-delta13,31-3-oxo-C50:2-[acp] (rxn26534; gapfilling)
NADPH + H+ + a cis,cis-delta13,31-3-oxo-C50:2-[acp] <=> NADP + a cis,cis-delta13,31-3-hydroxyC50:2-[acp] (rxn26535; gapfilling)
NADPH + H+ + a cis-delta19-3-oxo-C38:1-[acp] <=> NADP + a cis-delta19-3-hydroxyC38:1-[acp] (rxn26536; gapfilling)
NADH + H+ + a trans-delta2-cis,cis-delta19,31-C50:3-[acp] <=> NAD + a cis,cis-delta19,31-C50:2-[acp] (rxn26537; gapfilling)
a cis,cis-delta13,31-3-hydroxyC50:2-[acp] <=> H2O + a trans-delta2-cis,cis-delta13,31-C50:3-[acp] (rxn26538; gapfilling)
a cis-delta19-3-hydroxyC38:1-[acp] <=> H2O + a trans-delta2-cis-delta19-C38:2-[acp] (rxn26539; gapfilling)
NADH + H+ + a trans-delta2-cis,cis-delta13,31-C50:3-[acp] <=> NAD + a cis,cis-delta13,31-C50:2-[acp] (rxn26540; gapfilling)
NADH + H+ + a trans-delta2-cis-delta19-C38:2-[acp] <=> NAD + a cis-delta19-C38:1-[acp] (rxn26541; gapfilling)
Malonyl-acyl-carrierprotein- + a cis,cis-delta13,31-C50:2-[acp] <=> CO2 + Holo-ACP-Synthases + a cis,cis-delta15,33-3-oxo-C52:2-[acp] (rxn26551; gapfilling)
NADPH + H+ + a cis,cis-delta15,33-3-oxo-C52:2-[acp] <=> NADP + a cis,cis-delta15,33-3-hydroxyC52:2-[acp] (rxn26552; gapfilling)
a cis,cis-delta11,23-3-hydroxyC42:2-[acp] <=> H2O + a trans-delta2-cis,cis-delta11,23-C42:3-[acp] (rxn26553; gapfilling)
a cis,cis-delta15,33-3-hydroxyC52:2-[acp] <=> H2O + a trans-delta2-cis,cis-delta15,33-C52:3-[acp] (rxn26554; gapfilling)
Malonyl-acyl-carrierprotein- + a cis-delta19-C38:1-[acp] <=> CO2 + Holo-ACP-Synthases + a cis-delta21-3-oxo-C40:1-[acp] (rxn26556; gapfilling)
NADH + H+ + a trans-delta2-cis,cis-delta15,33-C52:3-[acp] <=> NAD + a cis,cis-delta15,33-C52:2-[acp] (rxn26557; gapfilling)
Malonyl-acyl-carrierprotein- + a cis-delta9-C28:1-[acp] <=> CO2 + Holo-ACP-Synthases + a cis-delta11-3-oxo-C30:1-[acp] (rxn26559; gapfilling)
NADPH + H+ + 3-oxo-behenoyl-ACPs <=> NADP + R-3-hydroxybehenoyl-ACPs (rxn26570; gapfilling)
NADPH + H+ + a cis-delta11-3-oxo-C30:1-[acp] <=> NADP + a cis-delta11-3-hydroxyC30:1-[acp] (rxn26571; gapfilling)
NADH + H+ + a trans-delta2-cis-delta5-C24:2-[acp] <=> NAD + a cis-delta5-C24:1-[acp] (rxn26577; gapfilling)
Malonyl-acyl-carrierprotein- + a cis,cis-delta7,19-C38:2-[acp] <=> CO2 + Holo-ACP-Synthases + a cis,cis-delta9,21-3-oxo-C40:2-[acp] (rxn26578; gapfilling)
H+ + CPD1G-124 + 2-carboxyl-cerotoyl-CoA <=> CoA + AMP + 2-carboxyl-cerotoyl-pks13 + alpha-meroacyl-pks13 (rxn26579; gapfilling)
NADPH + H+ + a cis,cis-delta5,23-3-oxo-C42:2-[acp] <=> NADP + a cis,cis-delta5,23-3-hydroxyC42:2-[acp] (rxn26580; gapfilling)
NADPH + H+ + a cis,cis-delta17,35-3-oxo-C54:2-[acp] <=> NADP + a cis,cis-delta17,35-3-hydroxyC54:2-[acp] (rxn26581; gapfilling)
a cis-delta11-3-hydroxyC30:1-[acp] <=> H2O + a trans-delta2-cis-delta11-C30:2-[acp] (rxn26583; gapfilling)
NADH + H+ + a trans-delta2-cis,cis-5,17-C36:3-[acp] <=> NAD + a cis,cis-delta5,17-C36:2-[acp] (rxn26584; gapfilling)
NADH + H+ + a trans-delta2-cis,cis-delta11,23-C42:3-[acp] <=> NAD + a cis,cis-delta11,23-C42:2-[acp] (rxn26585; gapfilling)
Malonyl-acyl-carrierprotein- + a cis,cis-delta3,15-C34:2-[acp] <=> CO2 + Holo-ACP-Synthases + a cis,cis-delta5,17-3-oxo-C36:2-[acp] (rxn26587; gapfilling)
NADPH + H+ + a cis,cis-delta13,25-3-oxo-C44:2-[acp] <=> NADP + a cis,cis-delta13,25-3-hydroxyC44:2-[acp] (rxn26588; gapfilling)
NADH + H+ + a trans-delta2-cis-delta11-C30:2-[acp] <=> NAD + a cis-delta11-C30:1-[acp] (rxn26589; gapfilling)
a cis,cis-delta5,23-3-hydroxyC42:2-[acp] <=> H2O + a trans-delta2-cis,cis-delta5,23-C42:3-[acp] (rxn26590; gapfilling)
Malonyl-acyl-carrierprotein- + a cis-delta7-C26:1-[acp] <=> CO2 + Holo-ACP-Synthases + a cis-delta9-3-oxo-C28:1-[acp] (rxn26591; gapfilling)
a cis,cis-delta17,35-3-hydroxyC54:2-[acp] <=> H2O + a trans-delta2-cis,cis-delta17,35-C54:3-[acp] (rxn26592; gapfilling)
Malonyl-acyl-carrierprotein- + a cis-delta11-C30:1-[acp] <=> CO2 + Holo-ACP-Synthases + a cis-delta13-3-oxo-C32:1-[acp] (rxn26593; gapfilling)
NADPH + H+ + a cis-delta9-3-oxo-C28:1-[acp] <=> NADP + a cis-delta9-3-hydroxyC28:1-[acp] (rxn26594; gapfilling)
NADH + H+ + a trans-delta2-cis,cis-delta5,23-C42:3-[acp] <=> NAD + a cis,cis-delta5,23-C42:2-[acp] (rxn26595; gapfilling)
NADPH + H+ + a cis,cis-delta9,21-3-oxo-C40:2-[acp] <=> NADP + a cis,cis-delta9,21-3-hydroxyC40:2-[acp] (rxn26596; gapfilling)
a cis,cis-delta19-37-C56:2-[acp] <=> a cis-delta19-37-hydroxy-38-methyl-C57:1-[acp] (rxn26597; gapfilling)
a cis-delta19-37-hydroxy-38-methyl-C57:1-[acp] <=> a cis-methoxy-C59-meroacyl-[acp] (rxn26598; gapfilling)
Malonyl-acyl-carrierprotein- + a cis-docos-3-enoyl-[acp] <=> CO2 + Holo-ACP-Synthases + a cis-delta5-3-oxo-C24:1-[acp] (rxn26599; gapfilling)
NADPH + H+ + a cis-delta13-3-oxo-C32:1-[acp] <=> NADP + a cis-delta13-3-hydroxyC32:1-[acp] (rxn26600; gapfilling)
NADPH + H+ + a cis,cis-delta7,19-3-oxo-C38:2-[acp] <=> NADP + a cis,cis-delta7,19-3-hydroxyC38:2-[acp] (rxn26601; gapfilling)
a cis-delta9-3-hydroxyC28:1-[acp] <=> H2O + a trans-delta2-cis-delta9-C28:2-[acp] (rxn26602; gapfilling)
a cis-delta5-3-hydroxyC24:1-[acp] <=> H2O + a trans-delta2-cis-delta5-C24:2-[acp] (rxn26603; gapfilling)
NADH + H+ + a trans-delta2-cis,cis-delta17,35-C54:3-[acp] <=> NAD + a cis,cis-delta17,35-C54:2-[acp] (rxn26604; gapfilling)
a cis-delta13-3-hydroxyC32:1-[acp] <=> H2O + a trans-delta2-cis-delta13-C32:2-[acp] (rxn26605; gapfilling)
NADH + H+ + a trans-delta2-cis-delta9-C28:2-[acp] <=> NAD + a cis-delta9-C28:1-[acp] (rxn26606; gapfilling)
NADPH + H+ + a cis-delta21-3-oxo-C40:1-[acp] <=> NADP + a cis-delta21-3-hydroxyC40:1-[acp] (rxn26607; gapfilling)
a cis,cis-delta13,25-3-hydroxyC44:2-[acp] <=> H2O + a trans-delta2-cis,cis-delta13,25-C44:3-[acp] (rxn26613; gapfilling)
CPD1G-252 + 2-carboxyl-cerotoyl-CoA <=> CoA + AMP + 2-carboxyl-cerotoyl-pks13 + trans-methoxy-meroacyl-pks13 (rxn26614; gapfilling)
H+ + 2-carboxyl-cerotoyl-CoA + CPD1G-360 <=> CoA + AMP + 2-carboxyl-cerotoyl-pks13 + cis-keto-meroacyl-pks13 (rxn26615; gapfilling)
2-carboxyl-cerotoyl-CoA + CPD1G-408 <=> CoA + AMP + 2-carboxyl-cerotoyl-pks13 + trans-keto-meroacyl-pks13 (rxn26616; gapfilling)
NADH + H+ + a trans-delta2-cis-delta13-C32:2-[acp] <=> NAD + a cis-delta13-C32:1-[acp] (rxn26617; gapfilling)
a trans-docos-2-enoyl-[acp] <=> a cis-docos-3-enoyl-[acp] (rxn26618; gapfilling)
Malonyl-acyl-carrierprotein- + a cis-delta5-C24:1-[acp] <=> CO2 + Holo-ACP-Synthases + a cis-delta7-3-oxo-C26:1-[acp] (rxn26619; gapfilling)
a cis,cis-delta7,19-3-hydroxyC38:2-[acp] <=> H2O + a trans-delta2-cis-cis-delta7-19-C38:3-[acp] (rxn26620; gapfilling)
a cis,cis-delta9,21-3-hydroxyC40:2-[acp] <=> H2O + a trans-delta2-cis,cis-9,21-C40:3-[acp] (rxn26621; gapfilling)
Malonyl-acyl-carrierprotein- + a cis,cis-delta11,23-C42:2-[acp] <=> CO2 + Holo-ACP-Synthases + a cis,cis-delta13,25-3-oxo-C44:2-[acp] (rxn26622; gapfilling)
R-3-hydroxyarachidoyl-ACPs <=> H2O + a trans-eicos-2-enoyl-[acp] (rxn26623; gapfilling)
a cis-delta19-37-hydroxy-38-methyl-C57:1-[acp] <=> a trans-delta18-37-hydroxy-38-methyl-C58:1-[acp] (rxn26624; gapfilling)
Malonyl-acyl-carrierprotein- + a cis-delta13-C32:1-[acp] <=> CO2 + Holo-ACP-Synthases + a cis-delta15-3-oxo-C34:1-[acp] (rxn26625; gapfilling)
a trans-delta18-37-hydroxy-38-methyl-C58:1-[acp] <=> a trans-methoxy-C60-meroacyl-[acp] (rxn26626; gapfilling)
Malonyl-acyl-carrierprotein- + a cis,cis-delta5,23-C42:2-[acp] <=> CO2 + Holo-ACP-Synthases + a cis,cis-delta7,25-3-oxo-C44:2-[acp] (rxn26627; gapfilling)
NADH + H+ + a trans-delta2-cis,cis-delta13,25-C44:3-[acp] <=> NAD + a cis,cis-delta13,25-C44:2-[acp] (rxn26628; gapfilling)
NADH + H+ + a trans-delta2-cis-cis-delta7-19-C38:3-[acp] <=> NAD + a cis,cis-delta7,19-C38:2-[acp] (rxn26629; gapfilling)
NADPH + H+ + 3-oxo-arachidoyl-ACPs <=> NADP + R-3-hydroxyarachidoyl-ACPs (rxn26630; gapfilling)
a cis-delta21-3-hydroxyC40:1-[acp] <=> H2O + a trans-delta2-cis-delta21-C40:2-[acp] (rxn26631; gapfilling)
NADPH + H+ + a cis-delta15-3-oxo-C34:1-[acp] <=> NADP + a cis-delta15-3-hydroxyC34:1-[acp] (rxn26632; gapfilling)
a cis,cis-delta21,39-C58:2-[acp] <=> a cis-delta21-39-hydroxy-40-methyl-C59:1-[acp] (rxn26633; gapfilling)
R-3-hydroxybehenoyl-ACPs <=> H2O + a trans-docos-2-enoyl-[acp] (rxn26634; gapfilling)
NADPH + H+ + a cis-delta7-3-oxo-C26:1-[acp] <=> NADP + a cis-delta7-3-hydroxyC26:1-[acp] (rxn26635; gapfilling)
a cis-delta21-39-hydroxy-40-methyl-C59:1-[acp] <=> a cis-keto-C60-meroacyl-[acp] (rxn26636; gapfilling)
a cis-delta21-39-hydroxy-40-methyl-C59:1-[acp] <=> a trans-delta20-39-hydroxy-40-methyl-C60:1-[acp] (rxn26637; gapfilling)
a trans-delta20-39-hydroxy-40-methyl-C60:1-[acp] <=> 2 H+ + a trans-keto-C61-meroacyl-[acp] (rxn26638; gapfilling)
Malonyl-CoA + Stearoyl-[acyl-carrier protein] <=> CoA + CO2 + 3-oxo-arachidoyl-ACPs (rxn26639; gapfilling)
NADH + H+ + a trans-delta2-cis-delta7-C26:2-[acp] <=> NAD + a cis-delta7-C26:1-[acp] (rxn26640; gapfilling)
Malonyl-acyl-carrierprotein- + a cis,cis-delta17,35-C54:2-[acp] <=> CO2 + Holo-ACP-Synthases + a cis,cis-delta19,37-3-oxo-C56:2-[acp] (rxn26641; gapfilling)
a cis-delta15-3-hydroxyC34:1-[acp] <=> H2O + a trans-delta2-cis-delta15-C34:2-[acp] (rxn26642; gapfilling)
NADPH + H+ + a cis,cis-delta7,25-3-oxo-C44:2-[acp] <=> NADP + a cis,cis-delta7,25-3-hydroxyC44:2-[acp] (rxn26643; gapfilling)
NADH + H+ + a trans-eicos-2-enoyl-[acp] <=> NAD + Arachidoyl-ACPs (rxn26644; gapfilling)
NADH + H+ + a trans-delta2-cis-delta15-C34:2-[acp] <=> NAD + a cis-delta15-C34:1-[acp] (rxn26645; gapfilling)
ATP + a C52-alpha-meroacyl-[acp] <=> ADP + Phosphate + ACP + CPD1G-124 (rxn26646; gapfilling)
NADPH + H+ + a cis,cis-delta5,17-3-oxo-C36:2-[acp] <=> NADP + a cis,cis-delta5,17-3-hydroxyC36:2[acp] (rxn26647; gapfilling)
NADPH + H+ + a cis,cis-delta19,37-3-oxo-C56:2-[acp] <=> NADP + a cis,cis-delta19,37-3-hydroxy-C56:2-[acp] (rxn26648; gapfilling)
ATP + a cis-methoxy-C59-meroacyl-[acp] <=> ADP + Phosphate + ACP + CPD1G-204 (rxn26649; gapfilling)
ATP + a trans-methoxy-C60-meroacyl-[acp] <=> ADP + Phosphate + ACP + CPD1G-252 (rxn26650; gapfilling)
ATP + a cis-keto-C60-meroacyl-[acp] <=> ADP + Phosphate + ACP + CPD1G-360 (rxn26651; gapfilling)
ATP + a trans-keto-C61-meroacyl-[acp] <=> ADP + Phosphate + ACP + CPD1G-408 (rxn26652; gapfilling)
a cis-delta7-3-hydroxyC26:1-[acp] <=> H2O + a trans-delta2-cis-delta7-C26:2-[acp] (rxn26653; gapfilling)
Malonyl-acyl-carrierprotein- + a cis,cis-delta13,25-C44:2-[acp] <=> CO2 + Holo-ACP-Synthases + a cis,cis-delta15,27-3-oxo-C46:2-[acp] (rxn26654; gapfilling)
a cis,cis-delta7,25-3-hydroxyC44:2-[acp] <=> H2O + a trans-delta2-cis,cis-delta7,25-C44:3-[acp] (rxn26655; gapfilling)
a cis,cis-delta19,37-3-hydroxy-C56:2-[acp] <=> H2O + a trans-delta2-cis,cis-delta19,37-C56:3-[acp] (rxn26657; gapfilling)
H+ + Malonyl-CoA + Arachidoyl-ACPs <=> CoA + CO2 + 3-oxo-behenoyl-ACPs (rxn26658; gapfilling)
a cis,cis-delta19,31-C50:2-[acp] <=> a C52-alpha-meroacyl-[acp] (rxn26659; gapfilling)
Icosanoyl-CoA + Malonyl-acyl-carrierprotein- <=> CoA + CO2 + 3-oxo-behenoyl-ACPs (rxn26660; gapfilling)
a cis,cis-delta5,17-3-hydroxyC36:2[acp] <=> H2O + a trans-delta2-cis,cis-5,17-C36:3-[acp] (rxn26661; gapfilling)
NADH + H+ + a trans-delta2-cis,cis-delta7,25-C44:3-[acp] <=> NAD + a cis,cis-delta7,25-C44:2-[acp] (rxn26662; gapfilling)
NADH + H+ + a trans-delta2-cis,cis-delta19,37-C56:3-[acp] <=> NAD + a cis,cis-delta19-37-C56:2-[acp] (rxn26664; gapfilling)
NADPH + H+ + a cis,cis-delta15,27-3-oxo-C46:2-[acp] <=> NADP + a cis,cis-delta15,27-3-hydroxyC46:2-[acp] (rxn26668; gapfilling)
NADH + H+ + a trans-docos-2-enoyl-[acp] <=> NAD + Behenoyl-ACPs (rxn26669; gapfilling)
H+ + Malonyl-CoA + Behenoyl-ACPs <=> CoA + CO2 + 3-oxo-lignoceroyl-ACPs (rxn26670; gapfilling)
NADPH + H+ + 3-oxo-lignoceroyl-ACPs <=> NADP + R-3-hydroxylignoceroyl-ACPs (rxn26671; gapfilling)
NADH + H+ + a trans-delta2-cis,cis-9,21-C40:3-[acp] <=> NAD + a cis,cis-delta9,21-C40:2-[acp] (rxn26672; gapfilling)
R-3-hydroxylignoceroyl-ACPs <=> H2O + a trans-tetracos-2-enoyl-[acp] (rxn26673; gapfilling)
NADH + H+ + a trans-tetracos-2-enoyl-[acp] <=> NAD + Lignoceroyl-ACPs (rxn26674; gapfilling)
a trans-delta2-cis-delta21-C40:2-[acp] <=> a cis,cis-delta3,21-C40:2-[acp] (rxn26675; gapfilling)
CoA + Cerotoyl-ACPs <=> ACP + cerotoyl-CoA (rxn26676; gapfilling)
a cis,cis-delta15,27-3-hydroxyC46:2-[acp] <=> H2O + a trans-delta2-cis,cis-delta15,27-C46:3-[acp] (rxn26677; gapfilling)
Malonyl-acyl-carrierprotein- + a cis,cis-delta7,25-C44:2-[acp] <=> CO2 + Holo-ACP-Synthases + a cis,cis-delta9,27-3-oxo-C46:2-[acp] (rxn26678; gapfilling)
CoA + Arachidoyl-ACPs <=> Icosanoyl-CoA + ACP (rxn26679; gapfilling)
alpha-meroacyl-pks13 <=> alpha-meroacyl-pks13-ks (rxn26680; gapfilling)
Malonyl-acyl-carrierprotein- + a cis,cis-delta9,21-C40:2-[acp] <=> CO2 + Holo-ACP-Synthases + a cis,cis-delta11,23-3-oxo-C42:2-[acp] (rxn26681; gapfilling)
Malonyl-acyl-carrierprotein- + a cis,cis-delta19-37-C56:2-[acp] <=> CO2 + Holo-ACP-Synthases + a cis,cis-delta21,39-3-oxo-C58:2-[acp] (rxn26682; gapfilling)
NADH + H+ + a trans-delta2-cis,cis-delta15,27-C46:3-[acp] <=> NAD + a cis,cis-delta15,27-C46:2-[acp] (rxn26684; gapfilling)
NADPH + H+ + a cis,cis-delta9,27-3-oxo-C46:2-[acp] <=> NADP + a cis,cis-delta9,27-3-hydroxyC46:2-[acp] (rxn26685; gapfilling)
NADPH + H+ + a cis,cis-delta21,39-3-oxo-C58:2-[acp] <=> NADP + a cis,cis-delta21,39-3-hydroxyC58:2-[acp] (rxn26686; gapfilling)
NADPH + H+ + a cis,cis-delta11,23-3-oxo-C42:2-[acp] <=> NADP + a cis,cis-delta11,23-3-hydroxyC42:2-[acp] (rxn26687; gapfilling)
a cis,cis-delta9,27-3-hydroxyC46:2-[acp] <=> H2O + a trans-delta2-cis,cis-delta9,27-C46:3-[acp] (rxn26688; gapfilling)
a cis,cis-delta21,39-3-hydroxyC58:2-[acp] <=> H2O + a trans-delta2-cis,cis-delta21,39-C58:3-[acp] (rxn26689; gapfilling)
Malonyl-acyl-carrierprotein- + a cis,cis-delta15,27-C46:2-[acp] <=> CO2 + Holo-ACP-Synthases + a cis,cis-delta17,29-3-oxo-C48:2-[acp] (rxn26690; gapfilling)
a trans-delta2-cis-delta15-C34:2-[acp] <=> a cis,cis-delta3,15-C34:2-[acp] (rxn26691; gapfilling)
NADH + H+ + a trans-delta2-cis,cis-delta21,39-C58:3-[acp] <=> NAD + a cis,cis-delta21,39-C58:2-[acp] (rxn26692; gapfilling)
NADH + H+ + a trans-delta2-cis,cis-delta9,27-C46:3-[acp] <=> NAD + a cis,cis-delta9,27-C46:2-[acp] (rxn26693; gapfilling)
cis-methoxy-meroacyl-pks13 <=> cis-methoxy-meroacyl-pks13-ks (rxn26694; gapfilling)
NADPH + H+ + a cis,cis-delta17,29-3-oxo-C48:2-[acp] <=> NADP + a cis,cis-delta17,29-3-hydroxyC48:2-[acp] (rxn26695; gapfilling)
NADPH + H+ + a cis-delta5-3-oxo-C24:1-[acp] <=> NADP + a cis-delta5-3-hydroxyC24:1-[acp] (rxn26696; gapfilling)
a cis,cis-delta17,29-3-hydroxyC48:2-[acp] <=> H2O + a trans-delta2-cis,cis-delta17,29-C48:3-[acp] (rxn26697; gapfilling)
Malonyl-acyl-carrierprotein- + a cis,cis-delta3,21-C40:2-[acp] <=> CO2 + Holo-ACP-Synthases + a cis,cis-delta5,23-3-oxo-C42:2-[acp] (rxn26698; gapfilling)
Malonyl-acyl-carrierprotein- + a cis,cis-delta9,27-C46:2-[acp] <=> CO2 + Holo-ACP-Synthases + a cis,cis-delta11,29-3-oxo-C48:2-[acp] (rxn26704; gapfilling)
NADH + H+ + a trans-delta2-cis,cis-delta17,29-C48:3-[acp] <=> NAD + a cis,cis-delta17,29-C48:2-[acp] (rxn26705; gapfilling)
Malonyl-acyl-carrierprotein- + a cis-delta15-C34:1-[acp] <=> CO2 + Holo-ACP-Synthases + a cis-delta17-3-oxo-C36:1-[acp] (rxn26706; gapfilling)
NADPH + H+ + a cis,cis-delta11,29-3-oxo-C48:2-[acp] <=> NADP + a cis,cis-delta11,29-3-hydroxyC48:2-[acp] (rxn26707; gapfilling)
trans-methoxy-meroacyl-pks13 <=> trans-methoxy-meroacyl-pks13-ks (rxn26708; gapfilling)
cis-keto-meroacyl-pks13 <=> cis-keto-meroacyl-pks13-ks (rxn26709; gapfilling)
trans-keto-meroacyl-pks13 <=> trans-keto-meroacyl-pks13-ks (rxn26710; gapfilling)
NADPH + H+ + a cis-delta17-3-oxo-C36:1-[acp] <=> NADP + a cis-delta17-3-hydroxyC36:1-[acp] (rxn26711; gapfilling)
Malonyl-acyl-carrierprotein- + a cis,cis-delta17,29-C48:2-[acp] <=> CO2 + Holo-ACP-Synthases + a cis,cis-delta19,31-3-oxo-C50:2-[acp] (rxn26712; gapfilling)
a cis,cis-delta11,29-3-hydroxyC48:2-[acp] <=> H2O + a trans-delta2-cis,cis-delta11,29-C48:3-[acp] (rxn26713; gapfilling)
Malonyl-acyl-carrierprotein- + a cis,cis-delta5,17-C36:2-[acp] <=> CO2 + Holo-ACP-Synthases + a cis,cis-delta7,19-3-oxo-C38:2-[acp] (rxn26717; gapfilling)
a cis-delta17-3-hydroxyC36:1-[acp] <=> H2O + a trans-delta2-cis-delta17-C36:2-[acp] (rxn26720; gapfilling)
NADH + H+ + a trans-delta2-cis,cis-delta11,29-C48:3-[acp] <=> NAD + a cis,cis-delta11,29-C48:2-[acp] (rxn26721; gapfilling)
Malonyl-acyl-carrierprotein- + a cis,cis-delta15,33-C52:2-[acp] <=> CO2 + Holo-ACP-Synthases + a cis,cis-delta17,35-3-oxo-C54:2-[acp] (rxn26722; gapfilling)
NADPH + H+ + a cis,cis-delta19,31-3-oxo-C50:2-[acp] <=> NADP + a cis,cis-delta19,31-3-hydroxyC50:2-[acp] (rxn26723; gapfilling)
NADH + H+ + a trans-delta2-cis-delta17-C36:2-[acp] <=> NAD + a cis-delta17-C36:1-[acp] (rxn26724; gapfilling)
H+ + CPD1G-204 + 2-carboxyl-cerotoyl-CoA <=> CoA + AMP + 2-carboxyl-cerotoyl-pks13 + cis-methoxy-meroacyl-pks13 (rxn26725; gapfilling)
CPD3DJ-82 <=> 2 H+ + Ceramides (rxn26726; gapfilling)
Sphinganine + Fatty-Acyl-CoA <=> CoA + H+ + CPD3DJ-82 (rxn26727; gapfilling)
H+ + 5-HTP => CO2 + Serotonin (rxn26729; gapfilling)
H2O + UDPglucuronate => UDP + H+ + GLUCURONATE (rxn26730; gapfilling)
S-Adenosyl-L-methionine + 2-hexaprenyl-3-methyl-5-hydroxy-6-methoxy-1,4-benzoquinol => S-Adenosyl-homocysteine + H+ + Ubiquinol-6 (rxn26731; gapfilling)
Ubiquinol-6 + Acceptor <=> Ubiquinone-6 + Donor-H2 (rxn26733; gapfilling)
NADPH + O2 + H+ + 2-Hexaprenyl-6-methoxyphenol => H2O + NADP + 2-methoxy-6-all trans-hexaprenyl-2-methoxy-1,4-benzoquinol (rxn26734; gapfilling)
Phytosphingosine + Aldehydes <=> 3 H+ + Phytoceramides (rxn26739; gapfilling)
Phytoceramides <=> Alpha-hydroxyphytoceramides (rxn26740; gapfilling)
3-Keto-4-methylzymosterol + Donor-H2 <=> 4-methylzymosterol + Acceptor (rxn26741; gapfilling)
Phosphate + Phytosphingosine <=> H2O + phytosphingosine-1-P (rxn26746; gapfilling)
Alpha-hydroxyphytoceramides + Inositol-Phosphates <=> IPC (rxn26748; gapfilling)
GDP-mannose + IPC <=> GDP + MIPC (rxn26749; gapfilling)
H2O + M(IP)2C => H+ + Inositol-Phosphates + MIPC (rxn26750; gapfilling)
O2 + 2-hexaprenyl-3-methyl-6-methoxy-1,4-benzoquinol + Donor-H2 <=> H2O + 2-hexaprenyl-3-methyl-5-hydroxy-6-methoxy-1,4-benzoquinol + Acceptor (rxn26751; gapfilling)
UDP + H+ + tetrahydrobiopterin-glucoside => TETRA-H-BIOPTERIN + UDP-GLUCOSE (rxn26752; gapfilling)
ATP + L-Aspartate + ASN-tRNAs <=> PPi + AMP + H+ + L-aspartyl-tRNAAsn (rxn26753; gapfilling)
CDP-N-methylethanolamine + 1,2-Diacyl-sn-glycerol <=> CMP + H+ + CPD-405 (rxn26756; gapfilling)
L-Gulose => 2 H+ + L-Gulonolactone (rxn26757; gapfilling)
L-Gulonolactone => L-Ascorbate + 3 H+ (rxn26758; gapfilling)
D-Mannose1-phosphate + GDP-L-galactose <=> GDP-mannose + alpha-L-galactose-1-phosphate (rxn26759; gapfilling)
Glucose-1-phosphate + GDP-L-galactose <=> GDP-glucose + alpha-L-galactose-1-phosphate (rxn26760; gapfilling)
GDP-glucose <=> GDP-mannose (rxn26761; gapfilling)
S-Adenosyl-L-methionine + CPD-160 <=> S-Adenosyl-homocysteine + H+ + Lecithin (rxn26762; gapfilling)
CTP + H+ + Phosphodimethylethanolamine <=> PPi + CDP-N-dimethylethanolamine (rxn26772; gapfilling)
1,2-Diacyl-sn-glycerol + CDP-N-dimethylethanolamine <=> CMP + H+ + CPD-160 (rxn26773; gapfilling)
H2O + L-Gulose 1-phosphate <=> Phosphate + L-Gulose (rxn26775; gapfilling)
H2O2 + Ethanol => 2 H2O + Acetaldehyde (rxn26776; gapfilling)
H2O + Nicotine => Formaldehyde + 2 H+ + Nornicotine (rxn26778; gapfilling)
NADPH + O2 + H+ + 4,4-dimethyl-14alpha-hydroxymethyl-5alpha-cholesta-8-en-3beta-ol => 2 H2O + NADP + 4,4-dimethyl-14alpha-formyl-5alpha-cholesta-8-en-3beta-ol (rxn26784; gapfilling)
NADPH + O2 + 4,4-dimethyl-14alpha-formyl-5alpha-cholesta-8-en-3beta-ol => H2O + NADP + Formate + 4,4-dimethyl-5-alpha-cholesta-8,14-dien-3-beta-ol (rxn26786; gapfilling)
NADPH + H+ + 4,4-dimethyl-5-alpha-cholesta-8,14-dien-3-beta-ol <=> NADP + 4,4-Dimethyl-5alpha-cholesta-8-en-3beta-ol (rxn26788; gapfilling)
2 H+ + 4-(3-pyridyl)-3-butenoate <=> 4-(3-pyridyl)-butanoate (rxn26792; gapfilling)
4-(3-pyridyl)-butanoate <=> 2-(3-pyridyl)acetic acid (rxn26793; gapfilling)
O2 + Nicotine + Reduced-Flavoproteins <=> H2O + H+ + 2'-hydroxynicotine + Oxidized-Flavoproteins (rxn26794; gapfilling)
O2 + H+ + 4,4-Dimethyl-5alpha-cholesta-8-en-3beta-ol + NADH-P-OR-NOP <=> H2O + 4alpha-hydroxymethyl-4beta-methyl-5alpha-cholesta-8-en-3beta-ol + NAD-P-OR-NOP (rxn26797; gapfilling)
O2 + H+ + 4alpha-hydroxymethyl-4beta-methyl-5alpha-cholesta-8-en-3beta-ol + NADH-P-OR-NOP <=> 2 H2O + 4alpha-formyl-4beta-methyl-5alpha-cholesta-8-en-3beta-ol + NAD-P-OR-NOP (rxn26806; gapfilling)
O2 + 4alpha-formyl-4beta-methyl-5alpha-cholesta-8-en-3beta-ol + NADH-P-OR-NOP <=> H2O + 4alpha-carboxy-4beta-methyl-5alpha-cholesta-8-en-3beta-ol + NAD-P-OR-NOP (rxn26827; gapfilling)
4alpha-carboxy-4beta-methyl-5alpha-cholesta-8-en-3beta-ol + NAD-P-OR-NOP <=> CO2 + 4alpha-methyl-5alpha-cholesta-8-en-3-one + NADH-P-OR-NOP (rxn26837; gapfilling)
O2 + Bupropion + Reduced-Flavoproteins <=> H2O + H+ + hydroxybupropion + Oxidized-Flavoproteins (rxn26840; gapfilling)
Bupropion => 3-chlorobenzoate (rxn26844; gapfilling)
NADPH + H+ + 4alpha-methyl-5alpha-cholesta-8-en-3-one <=> NADP + 4alpha-methyl-cholesta-8-enol (rxn26846; gapfilling)
NADPH + O2 + H+ + Ethanol => 2 H2O + NADP + Acetaldehyde (rxn26848; gapfilling)
O2 + H+ + 4alpha-methyl-cholesta-8-enol + NADH-P-OR-NOP <=> H2O + 4alpha-hydroxymethyl-5alpha-cholesta-8-en-3beta-ol + NAD-P-OR-NOP (rxn26850; gapfilling)
O2 + H+ + 4alpha-hydroxymethyl-5alpha-cholesta-8-en-3beta-ol + NADH-P-OR-NOP <=> 2 H2O + 4alpha-formyl-5alpha-cholesta-8-en-3beta-ol + NAD-P-OR-NOP (rxn26859; gapfilling)
O2 + 4alpha-formyl-5alpha-cholesta-8-en-3beta-ol + NADH-P-OR-NOP <=> H2O + 4alpha-carboxy-5alpha-cholesta-8-en-3beta-ol + NAD-P-OR-NOP (rxn26868; gapfilling)
4alpha-carboxy-5alpha-cholesta-8-en-3beta-ol + NAD-P-OR-NOP <=> CO2 + 5alpha-cholesta-8-en-3-one + NADH-P-OR-NOP (rxn26877; gapfilling)
NADPH + H+ + 5alpha-cholesta-8-en-3-one <=> NADP + Zymostenol (rxn26880; gapfilling)
O2 + H+ + 5alpha-Cholesta-7,24-dien-3beta-ol + NADH-P-OR-NOP <=> 2 H2O + 7-Dehydrodesmosterol + NAD-P-OR-NOP (rxn26882; gapfilling)
NADP + Desmosterol <=> NADPH + H+ + 7-Dehydrodesmosterol (rxn26888; gapfilling)
NADPH + O2 + H+ + 4,4-dimethyl-14alpha-hydroxymethyl-5alpha-cholesta-8,24-dien-3beta-ol => 2 H2O + NADP + 4,4-dimethyl-14alpha-formyl-5alpha-cholesta-8,24-dien-3beta-ol (rxn26894; gapfilling)
NADPH + O2 + 4,4-dimethyl-14alpha-formyl-5alpha-cholesta-8,24-dien-3beta-ol => H2O + NADP + Formate + 4,4-Dimethyl-5alpha-cholesta-8,14,24-trien-3beta-ol (rxn26896; gapfilling)
O2 + H+ + 4alpha-hydroxymethyl-4beta-methyl-5alpha-cholesta-8,24-dien-3beta-ol + NADH-P-OR-NOP <=> 2 H2O + 4alpha-formyl-4beta-methyl-5alpha-cholesta-8,24-dien-3beta-ol + NAD-P-OR-NOP (rxn26908; gapfilling)
NADPH + O2 + H+ + 4alpha-hydroxymethyl-4beta-methyl-5alpha-cholesta-8,24-dien-3beta-ol => 2 H2O + NADP + 4alpha-formyl-4beta-methyl-5alpha-cholesta-8,24-dien-3beta-ol (rxn26909; gapfilling)
O2 + 4alpha-formyl-4beta-methyl-5alpha-cholesta-8,24-dien-3beta-ol + NADH-P-OR-NOP <=> H2O + 4alpha-Methylzymosterol-4-carboxylate + NAD-P-OR-NOP (rxn26917; gapfilling)
NADPH + O2 + 4alpha-formyl-4beta-methyl-5alpha-cholesta-8,24-dien-3beta-ol => H2O + NADP + 4alpha-Methylzymosterol-4-carboxylate (rxn26918; gapfilling)
4alpha-Methylzymosterol-4-carboxylate + NAD-P-OR-NOP <=> CO2 + 3-Keto-4-methylzymosterol + NADH-P-OR-NOP (rxn26926; gapfilling)
NAD + 4alpha-Methylzymosterol-4-carboxylate => NADH + CO2 + 3-Keto-4-methylzymosterol (rxn26927; gapfilling)
O2 + H+ + 4-methylzymosterol + NADH-P-OR-NOP <=> H2O + 4alpha-hydroxymethyl-5alpha-cholesta-8,24-dien-3beta-ol + NAD-P-OR-NOP (rxn26932; gapfilling)
NADPH + O2 + H+ + 4-methylzymosterol => H2O + NADP + 4alpha-hydroxymethyl-5alpha-cholesta-8,24-dien-3beta-ol (rxn26933; gapfilling)
O2 + H+ + 4alpha-hydroxymethyl-5alpha-cholesta-8,24-dien-3beta-ol + NADH-P-OR-NOP <=> 2 H2O + 4alpha-formyl-5alpha-cholesta-8,24-dien-3beta-ol + NAD-P-OR-NOP (rxn26941; gapfilling)
NADPH + O2 + H+ + 4alpha-hydroxymethyl-5alpha-cholesta-8,24-dien-3beta-ol => 2 H2O + NADP + 4alpha-formyl-5alpha-cholesta-8,24-dien-3beta-ol (rxn26942; gapfilling)
O2 + 4alpha-formyl-5alpha-cholesta-8,24-dien-3beta-ol + NADH-P-OR-NOP <=> H2O + 4alpha-carboxy-5alpha-cholesta-8,24-dien-3beta-ol + NAD-P-OR-NOP (rxn26950; gapfilling)
NADPH + O2 + 4alpha-formyl-5alpha-cholesta-8,24-dien-3beta-ol => H2O + NADP + 4alpha-carboxy-5alpha-cholesta-8,24-dien-3beta-ol (rxn26951; gapfilling)
4alpha-carboxy-5alpha-cholesta-8,24-dien-3beta-ol + NAD-P-OR-NOP <=> CO2 + 5alpha-cholesta-8,24-dien-3-one + NADH-P-OR-NOP (rxn26959; gapfilling)
NADP + 4alpha-carboxy-5alpha-cholesta-8,24-dien-3beta-ol => NADPH + CO2 + 5alpha-cholesta-8,24-dien-3-one (rxn26960; gapfilling)
NAD + 4alpha-carboxy-5alpha-cholesta-8,24-dien-3beta-ol => NADH + CO2 + 5alpha-cholesta-8,24-dien-3-one (rxn26961; gapfilling)
NADPH + H+ + 5alpha-cholesta-8,24-dien-3-one <=> NADP + Zymosterol (rxn26965; gapfilling)
Leukotriene C4 + Amino-Acids-20 <=> LTD4 + 5-L-GLUTAMYL-L-AMINO-ACID (rxn26969; gapfilling)
NADPH + O2 + H+ + 20alpha,22beta-Dihydroxycholesterol => 2 H2O + NADP + Pregnenolone + Isohexanal (rxn26970; gapfilling)
NADPH + O2 + H+ + Pregnenolone => H2O + NADP + 17alpha-Hydroxypregnenolone (rxn26971; gapfilling)
2 NADPH + O2 + 2 H+ + 17alpha-Hydroxypregnenolone => 2 H2O + 2 NADP + Acetaldehyde + DHA (rxn26972; gapfilling)
O2 + Androstenedione + Reduced-Flavoproteins <=> H2O + H+ + 19-Hydroxyandrostenedione + Oxidized-Flavoproteins (rxn26974; gapfilling)
O2 + 19-Hydroxyandrostenedione + Reduced-Flavoproteins <=> 2 H2O + H+ + 19-Oxoandrostendione + Oxidized-Flavoproteins (rxn26975; gapfilling)
O2 + 19-Oxoandrostendione + Reduced-Flavoproteins <=> H2O + Formate + 2 H+ + Estrone + Oxidized-Flavoproteins (rxn26976; gapfilling)
O2 + 19-Hydroxytestosterone + Reduced-Flavoproteins <=> 2 H2O + H+ + 19-Oxotestosterone + Oxidized-Flavoproteins (rxn26978; gapfilling)
O2 + 19-Oxotestosterone + Reduced-Flavoproteins <=> H2O + Formate + 2 H+ + Estradiol + Oxidized-Flavoproteins (rxn26979; gapfilling)
NAD + 17alpha-Hydroxypregnenolone <=> NADH + H+ + pregn-5-ene-3,20-dione-17-ol (rxn26980; gapfilling)
pregn-5-ene-3,20-dione-17-ol <=> 17alpha-Hydroxyprogesterone (rxn26981; gapfilling)
NAD + Pregnenolone <=> NADH + H+ + pregn-5-ene-3,20-dione (rxn26982; gapfilling)
pregn-5-ene-3,20-dione <=> Progesterone (rxn26983; gapfilling)
NADPH + O2 + H+ + Progesterone => H2O + NADP + 17alpha-Hydroxyprogesterone (rxn26984; gapfilling)
NADPH + O2 + H+ + 17alpha-Hydroxyprogesterone => H2O + NADP + Cortodoxone (rxn26985; gapfilling)
NADPH + O2 + H+ + Cortodoxone => H2O + NADP + Cortisol (rxn26986; gapfilling)
NADPH + O2 + H+ + Progesterone => H2O + NADP + DOC (rxn26987; gapfilling)
NADPH + O2 + H+ + DOC => H2O + NADP + Corticosterone (rxn26988; gapfilling)